Reaction: ergosta-5,7,22,24(28)-tetraen-3beta-ol + H(+) + NADPH = 5-dehydroepisterol + NADP(+)
Mass and charge balanced.

The same reaction in each source database:
- ModelSEED: NADP + 5,7,24(28)-Ergostatrienol = NADPH + H+ + 5,7,22,24(28)-Ergostatetraenol
- ModelSEED: NADP + 5-Dehydroepisterol = NADPH + H+ + 5,7,22,24(28)-Ergostatetraenol

Names: R07506

Source identifiers: ModelSEED rxn07337, ModelSEED rxn15680
MetaNetX MNXR135572
